PTP4A1: innate immunity interactions
Curated in InnateDB. Organism: Homo sapiens.

- APP physically associates with PTP4A1 (physical association). protein array, PMID 21832049